CCNH: innate immunity interactions
Curated in InnateDB. Organism: Homo sapiens.

- CCNH interacts with CTBP2 (physical association). pull down, epithelial cell, embryonic kidney cell line, PMID 21988832; coimmunoprecipitation, epithelial cell, embryonic kidney cell line, PMID 21988832; affinity chromatography technology, PMID 21988832